GDP-mannose biosynthesis
Source: HumanCyc, through Pathway Commons. Organism: Homo sapiens.
These relations were computed from reaction records, so a cited paper may support only one of the underlying steps.

Network:
- GPI catalyses a step that precedes the step catalysed by MPI [PMID 819039, 2241164, 8530082, 19064002].
- MPI catalyses a step that precedes the step catalysed by GPI [PMID 819039, 2241164, 8530082, 19064002]; PMM1 [PMID 8307007, 9070917, 9119384, 9140401, 10980531]; PMM2 [PMID 6543331, 8307007, 9070917, 9119384, 9140401, 9497260 and 4 more].
- Each of PMM1, PMM2 catalyses a step that precedes the step catalysed by GMPPA, GMPPB [PMID 5946626, 9070917, 9119384, 9140401, 11082198].
- beta-D-fructofuranose 6-phosphate(2-) is consumed under control of GPI [PMID 819039, 7989588, 11371164, 13538944]; MPI [PMID 3080572, 8307007, 9525984, 9585601, 10980531, 12414827 and 1 more].
- alpha-D-glucose 6-phosphate(2-) is consumed under control of GPI [PMID 819039].
- alpha-D-mannose 1-phosphate(2-) is consumed under control of GMPPA, GMPPB.
- D-mannopyranose 6-phosphate(2-) is consumed under control of MPI, PMM1, PMM2.
- beta-D-fructofuranose 6-phosphate(2-) is used to produce alpha-D-glucose 6-phosphate(2-) [PMID 7989588, 11371164, 13538944]; D-mannopyranose 6-phosphate(2-).
- alpha-D-glucose 6-phosphate(2-) is used to produce beta-D-fructofuranose 6-phosphate(2-) [PMID 7989588, 11371164, 13538944].
- alpha-D-mannose 1-phosphate(2-) is used to produce GDP-alpha-D-mannose(2-).
- D-mannopyranose 6-phosphate(2-) is used to produce alpha-D-mannose 1-phosphate(2-), beta-D-fructofuranose 6-phosphate(2-).
- Each of GMPPA, GMPPB controls production of GDP-alpha-D-mannose(2-) [PMID 5946626, 11082198].
- GPI controls production of beta-D-fructofuranose 6-phosphate(2-) [PMID 819039]; alpha-D-glucose 6-phosphate(2-) [PMID 819039, 7989588, 11371164, 13538944].
- MPI controls production of D-mannopyranose 6-phosphate(2-), beta-D-fructofuranose 6-phosphate(2-).
- Each of PMM1, PMM2 controls production of alpha-D-mannose 1-phosphate(2-).

Genes (6): GMPPA, GMPPB, GPI, MPI, PMM1, PMM2
Small molecules (5): D-mannopyranose 6-phosphate(2-); GDP-alpha-D-mannose(2-); alpha-D-glucose 6-phosphate(2-); alpha-D-mannose 1-phosphate(2-); beta-D-fructofuranose 6-phosphate(2-)